HELQ
Organism: Homo sapiens
Identifier: Q8TDG4
Protein name: Helicase POLQ-like

Regulation collected from pathway and interaction resources:
1. Binding partners, no direction known: POLN [SPIKE; PMID 19995904]

Intercellular roles and location: intracellular, transmembrane